superpathway of anaerobic energy metabolism (invertebrates)

Organisms with evidence: Pseudoalteromonas translucida TAC125, Rattus norvegicus, Sus scrofa, Panicum miliaceum, Methanocaldococcus jannaschii, Saccharomyces cerevisiae, Homo sapiens, Saccharolobus solfataricus, Escherichia coli str. K-12 substr. MG1655, Ascaris suum, Mytilus galloprovincialis, Synechococcus elongatus PCC 7942 = FACHB-805, Lactococcus lactis, Thermotoga maritima, Thermoproteus tenax, Pyrococcus furiosus, Streptococcus sanguinis, Arabidopsis thaliana, Methylorubrum extorquens AM1, Medicago sativa, Mytilus trossulus, Mycobacterium tuberculosis H37Rv, Triticum aestivum, Lacticaseibacillus casei, Mycoplasmoides pneumoniae M129, Helicobacter pylori 26695, Fasciola hepatica, Clostridium kluyveri, Acetobacter aceti, Trypanosoma brucei, Trichomonas vaginalis, Advenella mimigardefordensis DPN7, Propionibacterium freudenreichii subsp. shermanii, Chloroflexus aurantiacus, Metallosphaera sedula, Cereibacter sphaeroides, Haloarcula marismortui, Acidianus brierleyi, Pseudomonas putida, Pseudomonas putida KT2440, Enterococcus gallinarum
Source: MetaCyc
The source copy stores no step order; order and directions below are inferred from shared metabolites.

Identifier: PWY-7389
Synonyms: aspartate-succinate pathway
Pathway class: Fermentation
Sub-pathways: anaerobic energy metabolism (invertebrates, mitochondrial); anaerobic energy metabolism (invertebrates, cytosol)
Linked pathways: propanoate -> propanoate fermentation to 2-methylbutanoate
Expected taxonomic range: Sipuncula; Platyhelminthes; Nematoda; Mollusca; Annelida
Key reactions: phosphoenolpyruvate carboxykinase (GTP); malate dehydrogenase; acetyl:succinate CoA-transferase; fumarate reductase

Reactions in order:
1. L-aspartate + 2-oxoglutarate <=> oxaloacetate + L-glutamate (EC 2.6.1.1; ASPAMINOTRANS-RXN)
   enzyme: aspartate aminotransferase [Pseudoalteromonas haloplanktis], encoded by aspC (Q3IED5)
   enzyme: aspartate transaminase [Rattus norvegicus], encoded by Got1 (P13221)
   enzyme: aspartate aminotransferase [Sus scrofa], encoded by GOT1 (P00503); cofactors: pyridoxal 5'-phosphate; inhibited by glutarate, maleate, succinate, adipate; located in cytosol
   enzyme: aspartate transaminase [Panicum miliaceum], encoded by AAT3 (Q43305); located in mitochondrion
   enzyme: aspartate aminotransferase [Methanocaldococcus jannaschii], encoded by serC (MJ0959)
   enzyme: aspartate aminotransferase [Saccharomyces cerevisiae], encoded by AAT2 (YLR027C); cofactors: pyridoxal 5'-phosphate
   enzyme: aspartate aminotransferase [Homo sapiens], encoded by GOT1 (P17174); located in cytosol
   enzyme: aspartate aminotransferase [Sulfolobus solfataricus], encoded by aspB-2 (SSO0897); cofactors: pyridoxal 5'-phosphate; inhibited by sodium tetrahydridoborate
   enzyme: aspartate transaminase [Escherichia coli], encoded by aspC (b0928); cofactors: pyridoxal 5'-phosphate; inhibited by (S)-4-amino-4,5-dihydro-2-thiophenecarboxylate, maleate (competitive), 2-methylaspartate (allosteric); located in cytosol
   enzyme: aspartate aminotransferase, gene not recorded
2. oxaloacetate + GTP <=> CO2 + phosphoenolpyruvate + GDP (EC 4.1.1.32; 4.1.1.32-RXN)
   enzyme: phosphoenolpyruvate carboxykinase (GTP), gene not recorded
   enzyme: phosphoenolpyruvate carboxykinase (GTP) [Ascaris suum], encoded by PEPCK (Q05893); cofactors: Mn2+; inhibited by ATP (competitive), ITP (competitive); located in cytosol
   enzyme: phosphoenolpyruvate carboxykinase (GTP) [Homo sapiens], encoded by PCK1 (P35558); located in cytosol
   enzyme: Phosphoenolpyruvate carboxykinase [Homo sapiens], encoded by PCK2 (Q16822); located in mitochondrion
   enzyme: phosphoenolpyruvate carboxykinase (GTP) [Mytilus galloprovincialis], encoded by JN595866
3. oxaloacetate + ITP <=> CO2 + phosphoenolpyruvate + IDP (EC 4.1.1.32; RXN-12481)
   enzyme: Phosphoenolpyruvate carboxykinase [Homo sapiens], encoded by PCK2 (Q16822); located in mitochondrion
   enzyme: phosphoenolpyruvate carboxykinase (ITP) [Ascaris suum], encoded by PEPCK (Q05893); activated by Co2+; inhibited by 5,5'-dithio-bis-2-nitrobenzoate, ITP (competitive); located in cytosol
   enzyme: phosphoenolpyruvate carboxykinase (ITP) [Homo sapiens], encoded by PCK1 (P35558); located in cytosol
   enzyme: phosphoenolpyruvate carboxykinase (ITP), gene not recorded (protein phosphoenolpyruvate carboxykinase (GTP))
   enzyme: phosphoenolpyruvate carboxykinase (ITP) [Mytilus galloprovincialis], encoded by JN595866
   follows step 1
4. H+ + phosphoenolpyruvate + ADP => pyruvate + ATP (EC 2.7.1.40; PEPDEPHOS-RXN)
   enzyme: pyruvate kinase, gene not recorded (protein pyruvate kinase α subunit + pyruvate kinase β subunit); cofactors: K+, Mg2+; activated by D-gluconate 6-phosphate (allosteric); inhibited by oxalate, 2-oxoglutarate, citrate
   enzyme: pyruvate kinase, gene not recorded (protein pyruvate kinase subunit); activated by Co2+ (allosteric), Mn2+ (allosteric), Mg2+ (allosteric), phosphoenolpyruvate (allosteric)
   enzyme: pyruvate kinase, gene not recorded (protein pyruvate kinase subunit); cofactors: K+, Mg2+; inhibited by β-D-fructose 1,6-bisphosphate, L-glutamate (allosteric), ATP (allosteric)
   enzyme: pyruvate kinase [Escherichia coli], encoded by pykF (b1676); cofactors: K+, Mg2+; activated by Ca2+, β-D-fructose 1,6-bisphosphate (allosteric), PTSH-MONOMER (allosteric); inhibited by ATP, Ca2+, GTP, succinyl-CoA; located in cytosol
   enzyme: pyruvate kinase [Synechococcus elongatus], encoded by pyk (Q31S39)
   enzyme: pyruvate kinase, gene not recorded (protein pyruvate kinase subunit); activated by Mg2+ (allosteric), Mn2+ (allosteric), β-D-fructose 1,6-bisphosphate (allosteric), ammonium (allosteric), K+ (allosteric); inhibited by phosphate (allosteric)
   enzyme: pyruvate kinase [Lactococcus lactis], encoded by pyk (LL1332); cofactors: Mg2+; activated by β-D-fructose 1,6-bisphosphate (allosteric)
   enzyme: pyruvate kinase [Homo sapiens], encoded by PKLR (P30613)
   enzyme: pyruvate kinase, gene not recorded; cofactors: K+, Mg2+; activated by L-aspartate (allosteric); inhibited by L-glutamate (allosteric), rutin, oxalate, quercetin
   enzyme: pyruvate kinase [Escherichia coli], encoded by pykA (b1854); cofactors: K+, Mg2+; activated by D-ribose 5-phosphate, AMP (allosteric), D-glucose 6-phosphate; inhibited by phosphate (noncompetitive); located in cytosol
   enzyme: pyruvate kinase [Thermotoga maritima], encoded by pyk (TM_0208)
   enzyme: pyruvate kinase, gene not recorded (protein pyruvate kinase subunit); cofactors: K+, Mg2+; activated by L-aspartate, CMP (allosteric), GMP, AMP, phosphate, L-tryptophan, GDP, 3-phospho-D-glycerate, UDP (allosteric); inhibited by oxalate (competitive), ATP (competitive), fumarate, ATP (noncompetitive), oxalate (noncompetitive), Ni2+, Ca2+, citrate
   enzyme: pyruvate kinase [Homo sapiens], encoded by PKM2 (P14618); located in cytosol
   enzyme: pyruvate kinase, gene not recorded
   enzyme: pyruvate kinase, gene not recorded; cofactors: Mn2+, Mg2+; activated by glucose-1,6-bisphosphate, β-D-fructose 1,6-bisphosphate, cyclic-AMP; inhibited by ADP, ATP, L-alanine (allosteric), Ca2+
   enzyme: pyruvate kinase [Thermoproteus tenax], encoded by pyk
   enzyme: pyruvate kinase [Pyrococcus furiosus], encoded by PF1188
   enzyme: pyruvate kinase [Streptococcus sanguinis], encoded by pykF
   follows step 2
5. oxaloacetate + NADH + H+ <=> (S)-malate + NAD+ (EC 1.1.1.37; MALATE-DEH-RXN)
   enzyme: malate dehydrogenase [Arabidopsis thaliana], encoded by AT5G09660 (At5g09660), AT1G53240 (At1g53240), AT2G22780 (At2g22780)
   enzyme: malate dehydrogenase (NAD-linked) [Methylobacterium extorquens], encoded by mdh (MexAM1_META1p1537)
   enzyme: malate dehydrogenase (NAD) [Arabidopsis thaliana], encoded by At3G47520 (At3g47520); located in chloroplast
   enzyme: malate dehydrogenase (NAD) [Medicago sativa], encoded by cMDH (O48905); located in cytosol
   enzyme: malate dehydrogenase [Sus scrofa], encoded by MDH1 (P11708)
   enzyme: malate dehydrogenase [Mytilus trossulus], encoded by cmdh (Q3S893)
   enzyme: malate dehydrogenase [Mycobacterium tuberculosis], encoded by mdh (Rv1240)
   enzyme: malate dehydrogenase [Homo sapiens], encoded by MDH1 (P40925)
   enzyme: malate dehydrogenase (NAD), gene not recorded
   enzyme: malate dehydrogenase [Triticum aestivum], encoded by cyMDH (A3KLL4); located in cytosol
   enzyme: malate dehydrogenase [Escherichia coli], encoded by mdh (b3236); located in membrane, cytosol
   enzyme: malate dehydrogenase, gene not recorded
   enzyme: malate dehydrogenase [Homo sapiens], encoded by MDH2 (P40926); located in mitochondrial lumen
   follows step 1
6. (S)-malate + NAD+ => pyruvate + CO2 + NADH (EC 1.1.1.38; 1.1.1.39-RXN)
   enzyme: malic enzyme (NAD), gene not recorded; cofactors: Mn2+; activated by acetyl-CoA, coenzyme A
   enzyme: NAD+-dependent malate dehydrogenase [Ascaris suum], encoded by M81055 (P27443); cofactors: Mn2+, Mg2+; activated by fumarate, oxalate; inhibited by Cd2+, diethylpyrocarbonate, diacetyl, 4,4'-dithiodipyridine, N-ethylmaleimide, 5,5'-dithio-bis-2-nitrobenzoate, oxalate
   enzyme: malate dehydrogenase, NAD-requiring [Escherichia coli], encoded by maeA (b1479); cofactors: Mn2+; activated by L-aspartate (allosteric); inhibited by coenzyme A (allosteric), NAD+ (uncompetitive), ATP, (S)-malate (uncompetitive), oxaloacetate, acetyl-CoA (allosteric); located in cytosol
   enzyme: malic enzyme (NAD), gene not recorded
   enzyme: malate dehydrogenase [Saccharomyces cerevisiae], encoded by MAE1 (YKL029C)
   enzyme: malate dehydrogenase (oxaloacetate-decarboxylating) [Lactobacillus casei], encoded by maeE
7. pyruvate + coenzyme A + NAD+ => acetyl-CoA + CO2 + NADH (EC 1.2.1.104; PYRUVDEH-RXN)
   enzyme: pyruvate dehydrogenase [Synechococcus elongatus], encoded by pdhB (Q31RZ4) + pdhA (Q31LU5) + pdhC (Q31PC1) + pdhD (Q31NZ1)
   enzyme: pyruvate dehydrogenase, gene not recorded (protein pyruvate dehydrogenase component E1β subunit + pyruvate dehydrogenase component E1α subunit + pyruvate dehydrogenase dihydrolipoamide acetyltransferase component + pyruvate dehydrogenase dihydrolipoamide dehydrogenase component + pyruvate dehydrogenase dihydrolipoamide dehydrogenase binding protein)
   enzyme: pyruvate dehydrogenase [Ascaris suum], encoded by DLD (Q9XLX6) + AF123459 (Q9XYS5) + DLAT (F1KT84) + PDHA1 (P26267) + PDHB (P26269)
   enzyme: pyruvate dehydrogenase [Mycoplasma pneumoniae], encoded by pdhB (MPN_392) + pdhA (MPN_393) + pdhC (MPN_391) + pdhD (MPN_390)
   enzyme: pyruvate dehydrogenase [Homo sapiens], encoded by PDHA1 (P08559) + PDHB (P11177) + DLAT (P10515) + PDHX (O00330) + DLD (P09622); located in mitochondrion
   enzyme: pyruvate dehydrogenase, gene not recorded (protein pyruvate dehydrogenase + dihydrolipoyl transacetylase + dihydrolipoyl dehydrogenase); cofactors: Mg2+; activated by palmitate; inhibited by oleate, NADH, acetyl-CoA
   enzyme: pyruvate dehydrogenase [Escherichia coli], encoded by lpd (b0116) + aceE (b0114); cofactors: thiamine diphosphate, FAD, Mg2+; located in inner membrane (sensu Gram-negative Bacteria), cytosol
   enzyme: pyruvate dehydrogenase [Escherichia coli], encoded by aceF
   follows step 4
8. (S)-malate <=> fumarate + H2O (EC 4.2.1.2; FUMHYDR-RXN)
   enzyme: fumarase [Helicobacter pylori], encoded by fumC (HP_1325)
   enzyme: fumarase B [Escherichia coli], encoded by fumB (b4122); inhibited by superoxide
   enzyme: fumarase [Escherichia coli], encoded by fumD (b1675), fumE (b2929); located in cytosol
   enzyme: fumarase, gene not recorded
   enzyme: fumarase [Arabidopsis thaliana], encoded by FUM2 (At5g50950); located in cytosol
   enzyme: fumarase [Ascaris suum], encoded by AY296131 (Q7Z1D9); inhibited by NAD+ (competitive), meso-tartrate (competitive), ATP (competitive)
   enzyme: fumarate hydratase [Homo sapiens], encoded by FH (P07954)
   enzyme: fumarase C [Escherichia coli], encoded by fumC (b1611); inhibited by citrate (competitive), tungstate (competitive); located in cytosol
   enzyme: fumarate hydratase, gene not recorded
   enzyme: fumarase A [Escherichia coli], encoded by fumA (b1612); cofactors: a [4Fe-4S] iron-sulfur cluster; inhibited by superoxide, 2-hydroxy-3-nitropropionate, Ag+, Cd2+, Zn2+, Hg2+
   enzyme: fumarase [Mycobacterium tuberculosis], encoded by fumC (Rv1098c)
   follows step 5
9. a rhodoquinol [out] + fumarate => a rhodoquinone [out] + succinate (EC 1.3.5.1; RXN-14963)
   enzyme: fumarate reductase [Ascaris suum], encoded by D78157 (P92506) + D78158 (P92507) + AB008568 (O44074) + D30650 (Q33862); cofactors: a [3Fe-4S] iron-sulfur cluster, a [2Fe-2S] iron-sulfur cluster, heme b, a [4Fe-4S] iron-sulfur cluster; inhibited by atpenin A5, flutolanil, nafuredin
10. succinate + acetyl-CoA <=> succinyl-CoA + acetate (EC 2.8.3.18; RXN-8807)
   enzyme: acetyl:succinate CoA-transferase, gene not recorded
   enzyme: succinyl-CoA:acetate CoA-transferase [Fasciola hepatica], encoded by ASCT (C6EUD4); located in mitochondrion
   enzyme: succinyl-CoA:CoA transferase [Clostridium kluyveri], encoded by cat1 (CKL_3016)
   enzyme: succinyl-CoA:acetate CoA-transferase [Acetobacter aceti], encoded by aarC (B3EY95)
   enzyme: acetyl:succinate CoA-transferase [Trypanosoma brucei], encoded by ASCT; located in mitochondrial lumen
   follows step 7
11. succinate + coenzyme A + ATP <=> succinyl-CoA + ADP + phosphate (EC 6.2.1.5; SUCCCOASYN-RXN)
   enzyme: succinyl-CoA synthetase [Trypanosoma brucei], encoded by Tb927.3.2230 (Q582T6) + Tb10.6k15.3250 (Q38AM2)
   enzyme: succinyl-CoA ligase [Homo sapiens], encoded by SUCLA2 (Q9P2R7) + SUCLG1 (P53597)
   enzyme: succinate-CoA ligase, gene not recorded
   enzyme: succinyl-CoA synthetase, gene not recorded
   enzyme: succinyl-CoA synthetase [Trichomonas vaginalis], encoded by α-SCS2 (P53400) + β-SCS (Q03184); cofactors: Mg2+
   enzyme: succinyl-CoA synthetase [Escherichia coli], encoded by sucD (b0729) + sucC (b0728); cofactors: Mg2+; activated by ADP; located in cytosol
   enzyme: succinyl-CoA synthetase, gene not recorded; cofactors: Mg2+
   enzyme: succinyl-CoA synthetase (ADP-forming) [Advenella mimigardefordensis DPN7], encoded by sucD (B3TZD9) + sucC (B3TZD8); cofactors: Mn2+
   enzyme: Succinyl-CoA ligase [Mycobacterium tuberculosis], encoded by sucD (Rv0952) + sucC (Rv0951)
   follows step 9
12. succinyl-CoA <=> (R)-methylmalonyl-CoA (EC 5.4.99.2; METHYLMALONYL-COA-MUT-RXN)
   enzyme: methylmalonyl-CoA mutase [Propionibacterium freudenreichii], encoded by mutA (P11652) + mutB (P11653); cofactors: adenosylcobalamin
   enzyme: methylmalonyl-CoA mutase [Chloroflexus aurantiacus], encoded by Caur_2509 (A9WI24) + Caur_2508 (A9WI23)
   enzyme: methylmalonyl-CoA mutase [Metallosphaera sedula], encoded by Msed_0638 (A4YEG1) + Msed_2055 (A4YIE3); cofactors: adenosylcobalamin
   enzyme: methylmalonyl-CoA mutase [Homo sapiens], encoded by MUT (P22033); cofactors: adenosylcobalamin; located in mitochondrion
   enzyme: methylmalonyl-CoA mutase [Cereibacter sphaeroides], encoded by mcmA (RHOS4_07790)
   enzyme: methylmalonyl-CoA mutase, gene not recorded (protein methylmalonyl-CoA mutase subunit); cofactors: adenosylcobalamin
   enzyme: methylmalonyl-CoA mutase, gene not recorded
   enzyme: methylmalonyl-CoA mutase [Escherichia coli], encoded by scpA (b2917); cofactors: adenosylcobalamin; inhibited by Mn2+, Zn2+; located in cytosol
   follows step 10, 15
13. (R)-methylmalonyl-CoA <=> (S)-methylmalonyl-CoA (EC 5.1.99.1; METHYLMALONYL-COA-EPIM-RXN)
   enzyme: methylmalonyl-CoA epimerase [Chloroflexus aurantiacus], encoded by mcee (A9WGS0)
   enzyme: DL-methylmalonyl-CoA racemase, gene not recorded (protein methylmalonyl-CoA racemase subunit); activated by Co2+, Fe2+, succinyl-CoA (allosteric), Mn2+; inhibited by EDTA, acetyl-CoA, coenzyme A, Cd2+, Cu2+, glutaryl-CoA, malonyl-CoA, Zn2+, octanoyl-CoA, propanoyl-CoA, butanoyl-CoA
   enzyme: methylmalonyl-CoA epimerase [Cereibacter sphaeroides], encoded by epi (B8XVS7); cofactors: Co2+
   enzyme: methylmalonyl-CoA epimerase [Homo sapiens], encoded by MCEE (Q96PE7)
   enzyme: methylmalonyl CoA epimerase [Propionibacterium freudenreichii], encoded by GI:18042134 (Q8VQN0); cofactors: Co2+
   enzyme: methylmalonyl-CoA epimerase [Metallosphaera sedula], encoded by Msed_0639 (A4YEG2); cofactors: Mg2+, Ni2+, Co2+
   enzyme: methylmalonyl-CoA epimerase, gene not recorded
14. H+ + (S)-methylmalonyl-CoA + phosphate + ADP <=> ATP + propanoyl-CoA + hydrogencarbonate (EC 6.4.1.3; PROPIONYL-COA-CARBOXY-RXN)
   enzyme: propionyl CoA carboxylase [Metallosphaera sedula], encoded by Msed_1375 (A4YGI1) + Msed_0148 (A4YD23) + Msed_0147 (A4YD22); cofactors: biotin; inhibited by coenzyme A, succinyl-CoA, malonyl-CoA
   enzyme: propionyl-CoA carboxylase [Cereibacter sphaeroides], encoded by pccA (Q3J4D9) + pccB (RHOS4_07730)
   enzyme: propionyl-CoA carboxylase [Haloarcula marismortui], encoded by pccB (Q5UWC0)
   enzyme: propionyl-CoA carboxylase [Chloroflexus aurantiacus], encoded by Caur_3435 (A9WKJ2) + Caur_2034 (A9WEI4)
   enzyme: propionyl-CoA carboxylase [Homo sapiens], encoded by PCCA (P05165); located in mitochondrion
   enzyme: propionyl-CoA carboxylase [Rattus norvegicus], encoded by Pcca (P14882) + Pccb (P07633); cofactors: biotin
   enzyme: propionyl-CoA carboxylase, gene not recorded; inhibited by K+, Na+
   enzyme: propionyl CoA carboxylase [Acidianus brierleyi], encoded by accB (Q877I4) + accC (Q877I5) + pccB (Q877I3); cofactors: biotin
   enzyme: propionyl-CoA carboxylase [Homo sapiens], encoded by PCCB (Q96CX0); located in cytoplasm, mitochondrion
15. propanoyl-CoA + succinate <=> propanoate + succinyl-CoA (EC 2.8.3.27; RXN0-268)
   enzyme: propionyl-CoA:succinate CoA transferase [Fasciola hepatica], encoded by ASCT (C6EUD4); located in mitochondrion
   enzyme: propionyl-CoA:succinate CoA transferase, gene not recorded (protein propanoyl-CoA:succinate CoA transferase)
   enzyme: propionyl-CoA:succinate CoA transferase [Escherichia coli], encoded by scpC (b2920); located in cytosol
   follows step 9
16. pyruvate + L-glutamate <=> L-alanine + 2-oxoglutarate (EC 2.6.1.2; ALANINE-AMINOTRANSFERASE-RXN)
   enzyme: alanine:2-oxoglutarate aminotransferase [Arabidopsis thaliana], encoded by AOAT1 (At1g23310), AOAT2 (At1g70580)
   enzyme: alanine transaminase, gene not recorded
   enzyme: glutamate—pyruvate aminotransferase [Escherichia coli], encoded by alaA (b2290), alaC (b2379); located in cytosol
   enzyme: alanine aminotransferase [Homo sapiens], encoded by GPT (P24298); cofactors: pyridoxal 5'-phosphate; located in cytosol
   enzyme: L-alanine:2-oxoglutarate aminotransferase [Arabidopsis thaliana], encoded by TAA1 (At1g70560); located in cytoplasm
   enzyme: glutamate—pyruvate aminotransferase, gene not recorded (protein glutamate—pyruvate aminotransferase AlaB)
   enzyme: alanine aminotransferase [Pyrococcus furiosus], encoded by aat (Q9P9M8)
   enzyme: alanine transaminase [Panicum miliaceum], encoded by AlaAT-2 (P34106)
   enzyme: alanine aminotransferase [Homo sapiens], encoded by GPT2 (Q8TD30); located in cytosol
   enzyme: alanine aminotransferase [Escherichia coli], encoded by alaB
   follows step 4, 6
17. L-alanine <=> D-alanine (EC 5.1.1.10, 5.1.1.1; ALARACECAT-RXN)
   enzyme: alanine racemase [Escherichia coli], encoded by malY (b1622), metC (b3008); cofactors: pyridoxal 5'-phosphate; located in cytosol
   enzyme: alanine racemase [Pseudomonas putida], encoded by dadX (PP_5269); cofactors: pyridoxal 5'-phosphate; located in cytosol
   enzyme: alanine racemase [Escherichia coli], encoded by dadX (b1190); cofactors: pyridoxal 5'-phosphate; inhibited by glycyl-glycine, 2-chloro-L-alanine, glycine, L-cycloserine (competitive), D-cycloserine (competitive); located in cytosol
   enzyme: alanine racemase [Pseudomonas putida], encoded by alr (PP_3722); cofactors: pyridoxal 5'-phosphate; located in periplasm (sensu Gram-negative Bacteria)
   enzyme: alanine racemase, gene not recorded (protein alanine racemase subunit); cofactors: pyridoxal 5'-phosphate; inhibited by phenylhydrazine, hydroxylamine
   enzyme: alanine racemase [Escherichia coli], encoded by alr (b4053); cofactors: pyridoxal 5'-phosphate; inhibited by D-cycloserine; located in cytosol
   enzyme: alanine racemase [Enterococcus gallinarum], encoded by vanT (Q9X3P3)

Genes (110): aspC, Got1, GOT1, AAT3, serC, AAT2, aspB-2, PEPCK, PCK1, PCK2, JN595866, pykF, pyk, PKLR, pykA, PKM2, PF1188, AT5G09660, mdh, At3G47520, cMDH, MDH1, cmdh, AT1G53240, cyMDH, AT2G22780, MDH2, M81055, maeA, MAE1, maeE, pdhB, pdhA, pdhC, pdhD, DLD, AF123459, DLAT, PDHA1, PDHB, PDHX, lpd, aceE, aceF, fumC, fumB, fumD, FUM2, AY296131, FH, fumE, fumA, D78157, D78158, AB008568, D30650, ASCT, cat1, aarC, Tb927.3.2230, Tb10.6k15.3250, SUCLA2, SUCLG1, α-SCS2, β-SCS, sucD, sucC, mutA, mutB, Caur_2509, Caur_2508, Msed_0638, Msed_2055, MUT, mcmA, scpA, mcee, epi, MCEE, GI:18042134, Msed_0639, Msed_1375, Msed_0148, Msed_0147, pccA, pccB, Caur_3435, Caur_2034, PCCA, Pcca, Pccb, accB, accC, PCCB, scpC, AOAT1, alaA, GPT, TAA1, aat, AlaAT-2, alaC, GPT2, AOAT2, alaB, malY, dadX, alr, metC, vanT
